A drug

Properties:
Formula: C25H26N8O
Exact mass: 454.2230
Mol weight: 454.53

Efficacy:
Antineoplastic, Protein tyrosine phosphatase inhibitor

Targets:
PTPN11

Pathways of the targets:
Ras signaling pathway (hsa04014)
Efferocytosis (hsa04148)
Leukocyte transendothelial migration (hsa04670)

This drug is Migoprotafib (USAN/INN).
KEGG drug D12892

Classification:
Target-based classification of drugs > Enzymes > Hydrolases (EC3) > Phosphatases > PTPN11

Cross-references:
CAS: 2377352-49-1
PubChem: 497621305
PDB-CCD: YR2[PDBj]
